Galactose metabolism in Homo sapiens
Subsystem of Swainston2016 - Reconstruction of human metabolic network (Recon 2.2) (BioModels MODEL1603150001), a genome-scale metabolic model of Homo sapiens. It holds 12 reactions and 19 genes.

- ATP(4-) + D-galactose -> ADP(3-) + H+ + alpha-D-galactose 1-phosphate(2-) in the cytoplasm. galactokinase (EC 2.7.1.6), encoded by GALK1 [HGNC:4118] or GALK2 [HGNC:4119]. PMID 4371022. INVALID ECO TERM: IFH
- H+ + UTP(4-) + alpha-D-galactose 1-phosphate(2-) <-> UDP-D-galactose(2-) + diphosphate(3-) in the cytoplasm. galactose-1-phosphate uridylyltransferase (EC 2.7.7.12), encoded by GALT [HGNC:4135]. PMID 1427861.
- H+ + alpha-D-glucose 1-phosphate(2-) + UTP(4-) <-> diphosphate(3-) + UDP-D-glucose(2-) in the cytoplasm. UTP-glucose-1-phosphate uridylyltransferase (EC 2.7.7.9), encoded by UGP2 [HGNC:12527] or UGP2 [HGNC:12527]. PMID 9119383.
- UDP-D-glucose(2-) <-> UDP-D-galactose(2-) in the cytoplasm. UDPglucose 4-epimerase (EC 5.1.3.2), encoded by GALE [HGNC:4116]. PMID 11117433. used yeast system to overexpress gene to determine mutant kinetic properties
- alpha-D-galactose 1-phosphate(2-) + UDP-D-glucose(2-) <-> UDP-D-galactose(2-) + alpha-D-glucose 1-phosphate(2-) in the cytoplasm. UDPglucose--hexose-1-phosphate uridylyltransferase (EC 2.7.7.12), encoded by GALT [HGNC:4135]. PMID 12923184.
- H+ + NADPH(4-) + D-galactose <-> NADP(3-) + galactitol in the cytoplasm. D-Galactose:NADP+ 1-oxidoreductase (EC 1.1.1.21), encoded by AKR1A1 [HGNC:380] or AKR1B1 [HGNC:381]. PMID 12704219.
- ATP(4-) + D-tagatose -> ADP(3-) + H+ + D-Tagatose 1-phosphate in the cytoplasm. ketohexokinase (D-tagatose) (EC 2.7.1.3), encoded by KHK [HGNC:6315]. PMID 2996495, 6284103, 6298387.
- D-Tagatose 1-phosphate <-> glycerone phosphate(2-) + D-glyceraldehyde in the cytoplasm. D-Tagatose 1-phosphate D-glyceraldehyde-3-phosphate-lyase (EC 4.1.2.13), encoded by ALDOB [HGNC:417]. PMID 2996495, 6284103, 6298387.
- H2O + lactose -> D-glucopyranose + D-galactose in the extracellular space. b-galactosidase, extracellular (EC 3.2.1.23), encoded by GLB1 [HGNC:4298] or LCT [HGNC:6530]. PMID 5774109. Some enzymes in this group hydrolyse a-L-arabinosides; some animal enzymes also hydrolyse b-D-fucosides and b-D-glucosides; cf. EC 3.2.1.108 lactase
- H2O + lactose -> D-galactose + D-glucopyranose in the lysosome. b-galactosidase,lysosomal (EC 3.2.1.18), encoded by (GALNS [HGNC:4122] and GLB1 [HGNC:4298] and NEU1 [HGNC:7758] and CTSA [HGNC:9251]) or (GLB1 [HGNC:4298] and CTSA [HGNC:9251]). PMID 11550799, 1755850, 1794986, 1953646, 2111707, 3143362, 39554, 7213753, 7575473, 8985184, 9020182, 9054950. Some enzymes in this group hydrolyse a-L-arabinosides; some animal enzymes also hydrolyse b-D-fucosides and b-D-glucosides; cf. EC 3.2.1.108 lactase
- H2O + sucrose -> D-glucopyranose + D-fructose in the extracellular space. sucrose hydrolyzing enxyme, extracellular (EC 3.2.1.26), encoded by SI [HGNC:10856] or MGAM [HGNC:7043]. PMID 1560017, 3143729.
- UDP-D-galactose(2-) + D-glucopyranose -> H+ + UDP(3-) + lactose in the Golgi apparatus. UDPgalactose:D-glucose 4-beta-D-galactosyltransferase, Golgi apparatus (EC 2.4.1.22), encoded by (LALBA [HGNC:6480] and B4GALT1 [HGNC:924]) or B4GALT2 [HGNC:925]. PMID 11419947.